# Hemicellulose degradation locus of Segatella copri DSM 18205 (PUL0764)

Experimentally studied polysaccharide utilization locus (dbCAN-PUL).
Substrate: Hemicellulose
Direction: degradation
Organism: Segatella copri DSM 18205
Genome: NZ_CP102288.1, 2782-11969
Loci: NQ544_00015-NQ544_00030
Evidence: RNA-seq, qRT-PCR, gas chromatography and mass spectrometry, thin layer chromatography
PMID: 39636128
CAZyme families: GH43_10|CBM91,GH43_29|CBM6,GH43_29|CBM6|GH43_10|CBM91,GH95

Genes in order:

NQ544_RS00015, 1-1347 (+): CAZyme, GH43_29 + CBM6
NQ544_RS00020, 1505-4402 (+): CAZyme, GH43_29 + CBM6 + GH43_10 + CBM91
NQ544_RS00025, 4568-6931 (+): CAZyme, GH95
NQ544_RS00030, 7050-9188 (+): CAZyme, GH43_10 + CBM91